One subsystem of Szappanos2011_GeneticInteractionNetwork_YeastMetabolism (BioModels MODEL1107190000), a genome-scale metabolic model of Saccharomyces cerevisiae: 14 reactions and 11 genes.

1. acid phosphatase extracellular secreted, EC 3.1.3.2
   FMN + H2O -> Phosphate + Riboflavin  (extra_organism)
   Genes: PHO5 [YBR093C] or PHO11 [YAR071W]

2. 3 4 Dihydroxy 2 butanone 4 phosphate synthase, EC 4.1.99.12
   D Ribulose 5 phosphate -> 3 4 dihydroxy 2 butanone 4 phosphate + Formate + H  (cytosol)
   Genes: RIB3 [YDR487C]

3. riboflavin synthase, EC 2.5.1.9
   4 1 D Ribitylamino 5 aminouracil + 3 4 dihydroxy 2 butanone 4 phosphate -> 6 7 Dimethyl 8 1 D ribityl lumazine + 2 H2O + Phosphate  (cytosol)
   Genes: RIB4 [YOL143C]

4. riboflavin synthase, EC 2.5.1.9
   2 6 7 Dimethyl 8 1 D ribityl lumazine -> 4 1 D Ribitylamino 5 aminouracil + Riboflavin  (cytosol)
   Genes: RIB5 [YBR256C]

5. riboflavin kinase, EC 2.7.1.26
   ATP + Riboflavin -> ADP + FMN + H  (cytosol)
   Genes: FMN1 [YDR236C]

6. FMN adenylyltransferase, EC 2.7.7.2
   ATP + FMN + H -> Flavin adenine dinucleotide oxidized + Diphosphate  (cytosol)
   Genes: FAD1 [YDL045C]

7. FMN reductase, EC 1.5.1.-, 1.5.1.36, 1.5.1.39
   FMN + H + Nicotinamide adenine dinucleotide reduced -> Reduced FMN + Nicotinamide adenine dinucleotide  (cytosol)
   Genes: LOT6 [YLR011W]

8. FMN reductase, EC 1.5.1.-, 1.5.1.38, 1.5.1.39
   FMN + H + Nicotinamide adenine dinucleotide phosphate reduced -> Reduced FMN + Nicotinamide adenine dinucleotide phosphate  (cytosol)
   Genes: LOT6 [YLR011W]

9. GTP cyclohydrolase II, EC 3.5.4.25
   GTP + 3 H2O -> 2 5 Diamino 6 hydroxy 4 5 phosphoribosylamino pyrimidine + Formate + 2 H + Diphosphate  (cytosol)
   Genes: RIB1 [YBL033C]

10. 2 5 diamino 6 ribosylamino 4 3H pyrimidinone 5 phosphate reductase nadph
   2 5 Diamino 6 hydroxy 4 5 phosphoribosylamino pyrimidine + H + Nicotinamide adenine dinucleotide phosphate reduced -> 2 5 diamino 6 ribitylamino 4 3H pyrimidinone 5 phosphate + Nicotinamide adenine dinucleotide phosphate  (cytosol)
   Genes: RIB7 [YBR153W]

11. 2 5 diamino 6 ribitylamino 4 3H pyrimidinone 5 phosphate deaminase
   2 5 diamino 6 ribitylamino 4 3H pyrimidinone 5 phosphate + H + H2O -> 5 Amino 6 5 phosphoribitylamino uracil + Ammonium  (cytosol)
   Genes: RIB2 [YOL066C]

12. pyrimidine phosphatase, EC 3.1.3.-, 3.1.3.104
   5 Amino 6 5 phosphoribitylamino uracil + H2O -> 4 1 D Ribitylamino 5 aminouracil + Phosphate  (cytosol)

13. riboflavin kinase mitochondrial, EC 2.7.1.26
   ATP + Riboflavin -> ADP + FMN + H  (mitochondria)
   Genes: FMN1 [YDR236C]

14. FMN adenylyltransferase, EC 2.7.7.2
   ATP + FMN + H -> Flavin adenine dinucleotide oxidized + Diphosphate  (mitochondria)

Genes: PHO5, PHO11, RIB3, RIB7, RIB2, FAD1, LOT6, RIB1, FMN1, RIB4, RIB5

Subsystem: Riboflavin Metabolism